Relations of Homo sapiens RPL15P20 in Comparative Toxicogenomics Database, through Pathway Commons

RPL15P20 is affected by temozolomide [PMID 31758290].